An enzyme class
Reactions measured:
- 3'-Phosphoadenylyl sulfate + Chondroitin <-> Adenosine 3',5'-bisphosphate + Chondroitin 4-sulfate

EC 2.8.2.5, chondroitin 4-sulfotransferase (SABIO-RK enzyme)
Other names: 3'-phosphoadenylyl-sulfate:chondroitin 4'-sulfotransferase; chondroitin sulfotransferase
Class: Transferases > Transferring sulfur-containing groups > Sulfotransferases